The PI3K signaling pathway and sides of action PI3K/Akt/mTOR pathway inhibitors
Inhibition of the PI3K/Akt/mTOR Signaling Pathway in Diffuse Large B-Cell Lymphoma: Current Knowledge and Clinical Significance. Agata Majchrzak, et al. Molecules. 2014 Sep;19(9):14304-14315. PMC6271242, Figure 1

Schematic representation of the PI3K signaling pathway and sides of action PI3K/Akt/mTOR pathway inhibitors.

Automatic matches of the figure's words to Homo sapiens gene names (unchecked): BCR, PTEN, CARD11, BCL10, MALT1, MLST8, RICTOR
